Pathway: IMP biosynthesis via de novo pathway
Organism: Brucella suis biovar 1 (strain 1330)

Class: Purine metabolism

Sub-pathway: 5-amino-1-(5-phospho-D-ribosyl)imidazole from N(2)-formyl-N(1)-(5-phospho-D-ribosyl)glycinamide
Step 1 of 2: Phosphoribosylformylglycinamidine synthase subunit PurL, gene purL (BR0837), UniProt Q8G183, EC 6.3.5.3
  N(2)-formyl-N(1)-(5-phospho-beta-D-ribosyl)glycinamide + L-glutamine + ATP + H2O = 2-formamido-N(1)-(5-O-phospho-beta-D-ribosyl)acetamidine + L-glutamate + ADP + phosphate + H(+) [RHEA:17129]
  Location: Cytoplasm
  Evidence for the pathway: by sequence model
Step 1 of 2: Phosphoribosylformylglycinamidine synthase subunit PurQ, gene purQ (BR0840), UniProt Q8G180, EC 6.3.5.3, 3.5.1.2
  N(2)-formyl-N(1)-(5-phospho-beta-D-ribosyl)glycinamide + L-glutamine + ATP + H2O = 2-formamido-N(1)-(5-O-phospho-beta-D-ribosyl)acetamidine + L-glutamate + ADP + phosphate + H(+) [RHEA:17129]
  L-glutamine + H2O = L-glutamate + NH4(+) [RHEA:15889]
  Location: Cytoplasm
  Evidence for the pathway: by sequence model
Step 2 of 2: Phosphoribosylformylglycinamidine cyclo-ligase, gene purM (BR0710), UniProt Q8G1K5, EC 6.3.3.1
  2-formamido-N(1)-(5-O-phospho-beta-D-ribosyl)acetamidine + ATP = 5-amino-1-(5-phospho-beta-D-ribosyl)imidazole + ADP + phosphate + H(+) [RHEA:23032]
  Location: Cytoplasm
  Evidence for the pathway: by sequence model

Sub-pathway: 5-amino-1-(5-phospho-D-ribosyl)imidazole-4-carboxylate from 5-amino-1-(5-phospho-D-ribosyl)imidazole (N5-CAIR route)
Step 2 of 2: N5-carboxyaminoimidazole ribonucleotide mutase, gene purE (BR1744), UniProt Q8FYW3, EC 5.4.99.18
  5-carboxyamino-1-(5-phospho-D-ribosyl)imidazole + H(+) = 5-amino-1-(5-phospho-D-ribosyl)imidazole-4-carboxylate [RHEA:13193]
  Evidence for the pathway: by sequence model

Sub-pathway: 5-amino-1-(5-phospho-D-ribosyl)imidazole-4-carboxamide from 5-amino-1-(5-phospho-D-ribosyl)imidazole-4-carboxylate
Step 1 of 2: Phosphoribosylaminoimidazole-succinocarboxamide synthase, gene purC (BR0842), UniProt Q8G178, EC 6.3.2.6
  5-amino-1-(5-phospho-D-ribosyl)imidazole-4-carboxylate + L-aspartate + ATP = (2S)-2-[5-amino-1-(5-phospho-beta-D-ribosyl)imidazole-4-carboxamido]succinate + ADP + phosphate + 2 H(+) [RHEA:22628]
  Evidence for the pathway: by sequence model

Sub-pathway: 5-formamido-1-(5-phospho-D-ribosyl)imidazole-4-carboxamide from 5-amino-1-(5-phospho-D-ribosyl)imidazole-4-carboxamide (10-formyl THF route)
Step 1 of 1: Bifunctional purine biosynthesis protein PurH, gene purH (BR1816), UniProt P67540, EC 2.1.2.3, 3.5.4.10
  (6R)-10-formyltetrahydrofolate + 5-amino-1-(5-phospho-beta-D-ribosyl)imidazole-4-carboxamide = 5-formamido-1-(5-phospho-D-ribosyl)imidazole-4-carboxamide + (6S)-5,6,7,8-tetrahydrofolate [RHEA:22192]
  IMP + H2O = 5-formamido-1-(5-phospho-D-ribosyl)imidazole-4-carboxamide [RHEA:18445]
  Evidence for the pathway: by sequence model

Sub-pathway: IMP from 5-formamido-1-(5-phospho-D-ribosyl)imidazole-4-carboxamide
Step 1 of 1: Bifunctional purine biosynthesis protein PurH, gene purH (BR1816), UniProt P67540, EC 2.1.2.3, 3.5.4.10
  (6R)-10-formyltetrahydrofolate + 5-amino-1-(5-phospho-beta-D-ribosyl)imidazole-4-carboxamide = 5-formamido-1-(5-phospho-D-ribosyl)imidazole-4-carboxamide + (6S)-5,6,7,8-tetrahydrofolate [RHEA:22192]
  IMP + H2O = 5-formamido-1-(5-phospho-D-ribosyl)imidazole-4-carboxamide [RHEA:18445]
  Evidence for the pathway: by sequence model

Sub-pathway: N(1)-(5-phospho-D-ribosyl)glycinamide from 5-phospho-alpha-D-ribose 1-diphosphate
Step 2 of 2: Phosphoribosylamine--glycine ligase, gene purD (BR0414), UniProt Q8G2B1, EC 6.3.4.13
  5-phospho-beta-D-ribosylamine + glycine + ATP = N(1)-(5-phospho-beta-D-ribosyl)glycinamide + ADP + phosphate + H(+) [RHEA:17453]
  Cofactors: Mg(2+), Mn(2+)
  Evidence for the pathway: by sequence model
